# Potassium large conductance calcium-activated channel, subfamily M beta member 3 (gene KCNMB3, UniProt Q1RMW7, BMDBP02643)

Organism: Bos taurus
Type: enzyme
General function: Involved in calcium-activated potassium channel activity

## Associated metabolites
Potassium